phosphinothricin tripeptide synthetase PhsC
KEGG ortholog K12913
Symbol: phsC

Reactions catalysed
  N-Acetyldemethylphosphinothricin + 2 L-Alanine + 3 ATP + H2O <=> N-Acetyldemethylphosphinothricin tripeptide + 3 AMP + 3 Diphosphate (R08872)

Pathways
  Phosphonate and phosphinate metabolism (map00440)
  Biosynthesis of secondary metabolites (map01110)

Functional classification
  KEGG Orthology (KO) > Brite Hierarchies > Protein families: metabolism > Polyketide biosynthesis proteins
  Polyketide biosynthesis proteins > Nonribosomal peptide synthetase (NRPS) > Linear NRPS > Bialaphos synthetase

References
  Lee JH et al. In vitro characterization of a heterologously expressed nonribosomal Peptide synthetase involved in phosphinothricin tripeptide biosynthesis. Biochemistry 48:5054-6 (2009) doi:10.1021/bi900164d
  Schwartz D et al. Biosynthetic gene cluster of the herbicide phosphinothricin tripeptide from Streptomyces viridochromogenes Tu494. Appl Environ Microbiol 70:7093-102 (2004) doi:10.1128/AEM.70.12.7093-7102.2004
